Carbinoxamine H1-Antihistamine Immune Response Action Pathway (SMP0175080)

Organism: Homo sapiens
Category: Metabolite Pathway / Drug Action

Description:
Carbinoxamine is an H1-antihistamine. H1-antihistamines interfere with the agonist action of histamine at the H1 receptor and are administered to attenuate inflammatory process in order to treat conditions such as allergic rhinitis, allergic conjunctivitis, and urticaria. H1-antihistamines act on H1 receptors in T-cells to inhibit the immune response, in blood vessels to constrict dilated blood vessels, and in smooth muscles of lungs and intestines to relax those muscles. H1-antihistamines interfere with the agonist action of histamine at the H1 receptor and are administered to attenuate inflammatory process in order to treat conditions such as allergic rhinitis, allergic conjunctivitis, and urticaria. Reducing the activity of the NF-κB immune response transcription factor through the phospholipase C and the phosphatidylinositol (PIP2) signalling pathways also decreases antigen presentation and the expression of pro-inflammatory cytokines, cell adhesion molecules, and chemotactic factors. Furthermore, lowering calcium ion concentration leads to increased mast cell stability which reduces further histamine release. First-generation antihistamines readily cross the blood-brain barrier and cause sedation and other adverse central nervous system (CNS) effects (e.g. nervousness and insomnia). Second-generation antihistamines are more selective for H1-receptors of the peripheral nervous system (PNS) and do not cross the blood-brain barrier. Consequently, these newer drugs elicit fewer adverse drug reactions.

Proteins:
Nuclear factor NF-kappa-B p105 subunit (NFKB1, P19838); Inositol 1,4,5-trisphosphate receptor type 1 (ITPR1, Q14643); Protein kinase C alpha type (PRKCA, P17252); Voltage-dependent P/Q-type calcium channel subunit alpha-1A (CACNA1A, O00555); Voltage-dependent L-type calcium channel subunit beta-1 (CACNB1, Q02641); Voltage-dependent calcium channel subunit alpha-2/delta-2 (CACNA2D2, Q9NY47); Histamine H1 receptor (HRH1, P35367); Phospholipase

Genes in the diagram:
PRKCB, GNAQ, PLCB1

Compounds and other labels in the diagram:
Antigen; Calcium; Carbinoxamine; diacylglycerol; Histamine; Inhibition; Inositol 1,4,5-trisphosphate; Phosphatidylinositol 4,5-bisphosphate; Protein

References:
PMID 22035879, PMID 7913608, PMID 2174351, PMID 29126136, PMID 11118617, PMID 10760467, PMID 9628581, PMID 7945203, PMID 7852357, PMID 7500840, PMID 11176968, PMID 10049321, PMID 8898206, PMID 1385409, PMID 1309651, PMID 7916667, PMID 9880589, PMID 10766861